stellatic alcohol (cpd33004) in ModelSEED biochemistry

formula C25H40O, charge 0, mass 356.59; SMILES C=C(C)[C@H]1CC[C@]2(C)[C@@H]1CC[C@]1(C)C/C=C(\CO)CC/C=C(\C)CC[C@H]12; InChIKey LMGXWBXLQIDGJE-GXMWUZMMSA-N

MetaCyc CPD-18554

Formed in:
- O2 + Reduced flavin + stellata-2,6,19-triene <=> H2O + H+ + Flavin + stellatic alcohol (rxn47817)
Consumed in:
- O2 + Reduced flavin + stellatic alcohol <=> 2 H2O + H+ + Flavin + stellatic aldehyde (rxn41269)